Tryptophan metabolism in Homo sapiens
Subsystem of Recon3D flux-consistent model, a genome-scale metabolic model of Homo sapiens, version 3.01. It holds 45 reactions and 45 genes.

1. Acetyl Coenzyme A C-Acetyltransferase, Mitochondrial (ACACT1rm), EC 2.3.1.9
   2 Acetyl Coenzyme A → CoA + Acetoacetyl Coenzyme A  (mitochondrion)
   Genes: (HADHA and HADHB) or ACAT1

2. 3-Hydroxyacyl Coenzyme A Dehydrogenase (Acetoacetyl Coenzyme A), Mitochondrial (HACD1m), EC 1.1.1.35
   H+ + NADH + Acetoacetyl Coenzyme A ⇌ NAD+ + (S)-3-Hydroxybutanoyl Coenzyme A  (mitochondrion)
   Genes: (HSD17B10) or (HADH) or (HADHA and HADHB)
   Evidence: PMID 17143551, 17143552
   Note: Same as EC 1.1.1.157 SAB mito. some physiological

3. 3-Hydroxyacyl Coenzyme A Dehydratase (3-Hydroxybutanoyl Coenzyme A), Mitochondrial (ECOAH1m), EC 4.2.1.17
   (S)-3-Hydroxybutanoyl Coenzyme A ⇌ H2O + Crotonoyl Coenzyme A  (mitochondrion)
   Genes: AUH or (HADHA and HADHB) or ECHS1
   Evidence: PMID 7558027

4. Aldehyde Dehydrogenase (Indole-3-Acetaldehyde, NAD), Mitochondrial (ALDD20xm), EC 1.2.1.3
   H2O + NAD+ + Indol-3-Ylacetaldehyde → 2 H+ + NADH + Indole-3-Acetate  (mitochondrion)
   Genes: ALDH1B1 or ALDH4A1 or ALDH2 or ALDH4A1
   Evidence: PMID 18983992, 18983993, 6377948
   Note: NCD. Presence of cytoplasmic and mitochondrial isozymes of human aldehyde dehydrogenase (E.C. 1.2.1.3). Genetic ref. 8621661 for Delta-1-pyrroline-5-carboxylate dehydrogenase

5. Glutaryl Coenzyme A Dehydrogenase, Mitochondrial (GLUTCOADHm), EC 1.3.99.7
   H+ + Glutaryl Coenzyme A + FAD → CO2 + Crotonoyl Coenzyme A + FADH2  (mitochondrion)
   Genes: GCDH or GCDH
   Note: SAB use of FAD is not certain

6. 3-Hydroxyacyl Coenzyme A Dehydrogenase (Acetoacetyl Coenzyme A), Peroxisomal (HACD1x), EC 1.1.1.35
   H+ + NADH + Acetoacetyl Coenzyme A ⇌ NAD+ + (S)-3-Hydroxybutanoyl Coenzyme A  (peroxisome)
   Genes: EHHADH or HSD17B4
   Evidence: PMID 10319576, 11111079
   Note: Same as EC 1.1.1.157 SAB x

7. 3-Hydroxyacyl Coenzyme A Dehydratase (3-Hydroxybutanoyl Coenzyme A) (Perioxisome) (ECOAH1x), EC 4.2.1.17
   (S)-3-Hydroxybutanoyl Coenzyme A ⇌ H2O + Crotonoyl Coenzyme A  (peroxisome)
   Genes: ECH1 or EHHADH
   Evidence: PMID 7558027

8. L-Tryptophan Decarboxy-Lyase (LTDCL), EC 4.1.1.28
   H+ + L-Tryptophan → CO2 + Tryptamine  (cytosol)
   Genes: DDC
   Evidence: PMID 9924972

9. Tryptamine:Oxygen Oxidoreductase (Deaminating) (Flavin-Containing) (TRYPTAOX), EC 1.4.3.4
   H2O + Oxygen + Tryptamine → Hydrogen Peroxide + Ammonium + Indol-3-Ylacetaldehyde  (cytosol)
   Genes: MAOB or AOC1 or MAOA or AOC2 or AOC2
   Evidence: PMID 15035803, 8920635, 9653080, 9924972

10. Aldehyde Dehydrogenase (Indole-3-Acetaldehyde, NAD) (ALDD20x), EC 1.2.1.3
   H2O + NAD+ + Indol-3-Ylacetaldehyde → 2 H+ + NADH + Indole-3-Acetate  (cytosol)
   Genes: ALDH1A1 or ALDH1A2 or ALDH7A1 or ALDH1A2 or ALDH9A1 or ALDH3A2 or ALDH1A2
   Evidence: PMID 18983992, 18983993, 9884322
   Note: NCD. The formation rate of IAA from IAL was used to measure ALDH activity (9884322). Another ref. 2437936 for human blood aldehyde dehydrogenase

11. L-Tryptophan, Tetrahydrobiopterin:Oxygen Oxidoreductase (5-Hydroxylating) (TRPHYDRO2), EC 1.14.16.4
   Oxygen + 5,6,7,8-Tetrahydrobiopterin + L-Tryptophan → 5-Hydroxy-L-Tryptophan + 4A-Hydroxytetrahydrobiopterin  (cytosol)
   Genes: TPH1 or TPH2
   Evidence: PMID 10727395, 12379098
   Note: SAB unlumped version of TRPHYDRO1

12. 5-Hydroxy-L-Tryptophan Decarboxy-Lyase (5HLTDL), EC 4.1.1.28
   H+ + 5-Hydroxy-L-Tryptophan → CO2 + Serotonin  (cytosol)
   Genes: DDC
   Evidence: PMID 1540578

13. 5-Hydroxytryptamine:Oxygen Oxidoreductase (Deaminating) (Flavin-Containing) (5HOXINOXDA), EC 1.4.3.4
   H2O + Oxygen + Serotonin → Hydrogen Peroxide + Ammonium + (5-Hydroxyindol-3-Yl)Acetaldehyde  (cytosol)
   Genes: MAOA or MAOB
   Evidence: PMID 11134050, 15035803, 8920635, 9653080

14. 5-Hydroxyindoleacetaldehyde:Oxygen Oxidoreductase (5HOXINDACTO2OX), EC 1.2.3.1
   H2O + Oxygen + (5-Hydroxyindol-3-Yl)Acetaldehyde → Hydrogen Peroxide + H+ + 5-Hydroxyindoleacetate  (cytosol)
   Genes: AOX1
   Evidence: PMID 11306106
   Note: SAB questionable--balanced, but h2o2 production is based on an obscure comment in entrez

15. 5-Hydroxyindoleacetaldehyde:NAD+ Oxidoreductase (r0758), EC 1.2.1.3
   H2O + NAD+ + (5-Hydroxyindol-3-Yl)Acetaldehyde ⇌ 2 H+ + NADH + 5-Hydroxyindoleacetate  (cytosol)
   Genes: ALDH3A2 or ALDH2 or ALDH1B1 or ALDH9A1 or ALDH7A1
   Evidence: PMID 8155713, 8605195

16. Alcohol Dehydrogenase (RE1711C), EC 1.1.1.1
   NADP+ + 5-Hydroxytryptophol ⇌ H+ + NADPH + (5-Hydroxyindol-3-Yl)Acetaldehyde  (cytosol)
   Evidence: PMID 10336614

17. Acetyl Coenzyme A:Aralkylamine N-Acetyltransferase (SRTNACT), EC 2.3.1.87
   Serotonin + Acetyl Coenzyme A → H+ + CoA + N-Acetylserotonin  (cytosol)
   Genes: AANAT
   Evidence: PMID 8661026

18. S-Adenosyl-L-Homocysteine:N-Acetylserotonin O-Methyltransferase (ACSRTNMT), EC 2.1.1.4
   S-Adenosyl-L-Methionine + N-Acetylserotonin → H+ + S-Adenosyl-L-Homocysteine + Melatonin  (cytosol)
   Genes: ASMT
   Evidence: PMID 8397829

19. Melatonin:Oxygen 2, 3-Dioxygenase (Indole-Decyclizing) (MELATN23DOX), EC 1.13.11.42
   Oxygen + Melatonin → Formyl-N-Acetyl-5-Methoxykynurenamine  (cytosol)
   Genes: IDO1
   Evidence: PMID 4814344

20. Melatonin:NADP Oxidoreductase (MELATNOX), EC 1.14.14.1
   Oxygen + H+ + NADPH + Melatonin → H2O + NADP+ + 6-Hydroxymelatonin  (cytosol)
   Genes: CYP2C19 or CYP1A1 or CYP1B1 or CYP1A2
   Evidence: PMID 15616152
   Note: SAB made up name

21. RE2426 (RE2426C), EC 3.4.21.59
   H2O + Melatonin ⇌ 2 H+ + 6-Hydroxymelatonin  (cytosol)
   Evidence: PMID 12044950

22. RE2439 (RE2439C), EC 2.5.1.18
   4 H+ + 3 Melatonin + 4 Superoxide → 2 H2O + 3 Formyl-N-Acetyl-5-Methoxykynurenamine  (cytosol)
   Evidence: PMID 12044950

23. L-Tryptophan:Oxygen 2, 3-Oxidoreductase (Decyclizing) (TRPO2), EC 1.13.11.11
   Oxygen + L-Tryptophan → N-Formyl-L-Kynurenine  (cytosol)
   Genes: TDO2 or IDO2 or IDO1
   Evidence: PMID 8666386

24. N-Formyl-L-Kynurenine Amidohydrolase (FKYNH), EC 3.5.1.9
   H2O + N-Formyl-L-Kynurenine → H+ + Formate + L-Kynurenine  (cytosol)
   Genes: AFMID

25. Kynureninase (KYN), EC 3.7.1.3
   H2O + L-Kynurenine → H+ + L-Alanine + Anthranilate  (cytosol)
   Genes: KYNU
   Evidence: PMID 9180257

26. N-Formylanthranilate Amidohydrolase (r0239), EC 3.5.1.9
   H2O + N-Formylanthranilate ⇌ H+ + Formate + Anthranilate  (cytosol)
   Genes: AFMID
   Evidence: PMID 4140137, 4190298

27. Kynurenine 3-Monooxygenase (KYN3OX), EC 1.14.13.9
   Oxygen + H+ + NADPH + L-Kynurenine → H2O + NADP+ + 3-Hydroxy-L-Kynurenine  (cytosol)
   Genes: KMO
   Evidence: PMID 9237672

28. 3-Hydroxy-L-Kynurenine:2-Oxoglutarate Aminotransferase (3HKYNAKGAT), EC 2.6.1.7
   2-Oxoglutarate + 3-Hydroxy-L-Kynurenine → L-Glutamate + 4-(2-Amino-3-Hydroxyphenyl)-2,4-Dioxobutanoate  (cytosol)
   Genes: AADAT or KYAT1 or AADAT
   Evidence: PMID 13357462

29. Spontaneous Reaction (r0647), EC 2.7.1.11
   H2O + Xanthurenic Acid ⇌ 4-(2-Amino-3-Hydroxyphenyl)-2,4-Dioxobutanoate  (cytosol)
   Evidence: PMID 18124509, 6027578

30. Kynurenine-Oxoglutarate Transaminase (RE1233C), EC 2.6.1.7
   2-Oxoglutarate + L-Kynurenine ⇌ H2O + L-Glutamate + Kynurenic Acid  (cytosol)
   Genes: KYAT1
   Evidence: PMID 10756023
   Note: IT - removed H[c] on right hand side

31. Kynurenine-Oxoglutarate Transaminase (RE2349C), EC 2.6.1.7
   2-Oxoglutarate + 3-Hydroxy-L-Kynurenine ⇌ H2O + L-Glutamate + Xanthurenic Acid  (cytosol)
   Genes: KYAT1
   Evidence: PMID 10559215, 8908429
   Note: IT - removed H[c] on right hand side even though no charged formula for Kegg compound but same as reaction RE1233C

32. 3-Hydroxy-L-Kynurenine Hydrolase (HKYNH), EC 3.7.1.3
   H2O + 3-Hydroxy-L-Kynurenine → 3-Hydroxyanthranilate + L-Alanine  (cytosol)
   Genes: KYNU
   Evidence: PMID 9180257

33. 3-Hydroxyanthranilate 3, 4-Dioxygenase (3HAO), EC 1.13.11.6
   Oxygen + 3-Hydroxyanthranilate → H+ + Cis,Cis-2-Amino-3-(3-Oxoprop-1-Enyl)But-2-Enedioate  (cytosol)
   Genes: HAAO
   Evidence: PMID 7514594

34. Picolinic Acid Decarboxylase (PCLAD), EC 4.1.1.45
   H+ + Cis,Cis-2-Amino-3-(3-Oxoprop-1-Enyl)But-2-Enedioate → CO2 + 2-Aminomuconate 6-Semialdehyde  (cytosol)
   Genes: ACMSD
   Evidence: PMID 12140278

35. 2-Aminomuconate Semialdehyde:NAD+ 6-Oxidoreductase (r0645), EC 1.2.1.32
   H2O + NAD+ + 2-Aminomuconate 6-Semialdehyde ⇌ 2 H+ + NADH + 2-Aminomuconate  (cytosol)

36. 2-Aminomuconate Reductase (AMCOXO), EC 1.5.1.-
   H2O + H+ + NADPH + 2-Aminomuconate → Ammonium + NADP+ + 2-Oxoadipate  (cytosol)
   Note: not sure about name NCD

37. 2-Oxoadipate Shuttle (Cytosol/Mitochondria) (2OXOADPTm)
   2-Oxoglutarate [mitochondrion] + 2-Oxoadipate [cytosol] ⇌ 2-Oxoglutarate [cytosol] + 2-Oxoadipate [mitochondrion]
   Genes: SLC25A21
   Evidence: PMID 11083877
   Note: SAB PMID 11083877

38. L-Kynurenine:2-Oxoglutarate Aminotransferase (KYNAKGAT), EC 2.6.1.7
   2-Oxoglutarate + L-Kynurenine → L-Glutamate + 4-(2-Aminophenyl)-2,4-Dioxobutanoate  (cytosol)
   Genes: AADAT or KYAT1 or AADAT
   Evidence: PMID 15016471

39. 4- (2-Aminophenyl)-2, 4-Dioxobutanoate Dehydratase (KYNATESYN), EC 2.6.1.64
   4-(2-Aminophenyl)-2,4-Dioxobutanoate → H2O + Kynurenic Acid  (cytosol)
   Evidence: PMID 15016471, 16008534
   Note: SAB  name is a guess

40. RE0549 (RE0549C)
   2-Aminomuconate 6-Semialdehyde ⇌ H2O + H+ + Picolinic Acid  (cytosol)
   Evidence: PMID 9291104

41. Quinolinate Synthase (Eukaryotic) (QUILSYN)
   Cis,Cis-2-Amino-3-(3-Oxoprop-1-Enyl)But-2-Enedioate → H2O + H+ + Quinolinic Acid  (cytosol)
   Evidence: PMID 12140278
   Note: SAB mechanism is unclear non-enzymatic

42. L-Formylkynurenine Hydrolase (LFORKYNHYD), EC 3.7.1.3
   H2O + N-Formyl-L-Kynurenine → H+ + L-Alanine + N-Formylanthranilate  (cytosol)
   Genes: KYNU
   Note: SAB changed to L form

43. Glutaryl Coenzyme A: (Acceptor) 2, 3-Oxidoreductase (Decarboxylating) (r0541), EC 1.3.99.7
   H+ + Glutaryl Coenzyme A + Ubiquinone-10 → CO2 + Crotonoyl Coenzyme A + Ubiquinol-10  (mitochondrion)
   Genes: GCDH
   Evidence: PMID 3081514

44. Catechol O-Methyltransferase (RE2562C), EC 2.1.1.6
   S-Adenosyl-L-Methionine + 5-Hydroxytryptophol → H+ + S-Adenosyl-L-Homocysteine + 5-Methoxytryptophol  (cytosol)
   Evidence: PMID 11821057, 7743212

45. Acetyl Coenzyme A C-Acetyltransferase (ACACT1r), EC 2.3.1.9
   2 Acetyl Coenzyme A ⇌ CoA + Acetoacetyl Coenzyme A  (cytosol)
   Genes: KRT17
   Note: JLR- reversible form of ACACT1

Genes: SLC25A21, HAAO, AADAT, KYAT1, DDC, AOX1, MAOA, MAOB, HADHA, HADHB, ACAT1, ASMT, ALDH1A1, ALDH1A2, ALDH7A1, ALDH9A1, ALDH3A2, ALDH1B1, ALDH4A1, ALDH2, AUH, ECHS1, ECH1, EHHADH, AFMID, GCDH, HSD17B10, HADH, HSD17B4, KYNU, KMO, IDO1, CYP2C19, CYP1A1, CYP1B1, CYP1A2, ACMSD, AANAT, TPH1, TPH2, TDO2, IDO2, AOC1, AOC2, KRT17